Stx11: innate immunity interactions
Curated in InnateDB. Organism: Mus musculus.

- Stat4 interacts with Stx11 (transcriptional regulation; Stx11 dna). chromatin immunoprecipitation array, CD4-positive helper T cell, PMID 19710469